A mathematical model (Homo sapiens)

Compartments: TumorMicroenvr (size 1) NCIT:C94498

Species
- naive_Tcells: initial 1510; NCIT:C104081
- eff_Tcells: initial 20; NCIT:C104083
- tumor_cells: initial 10000; EFO:0000616

Reactions
1. Naive_Tcells_production: (nothing) => naive_Tcells
   rate = TumorMicroenvr * Constant_flux__irreversible(Sn)
2. Naive_Tcells_degradation: naive_Tcells => (nothing)
   modifier: tumor_cells (raises the rate)
   rate = TumorMicroenvr * naive_tcells_degradation(Dn, naive_Tcells, Kn, tumor_cells, n)
3. eff_Tcells_production: (nothing) => eff_Tcells
   modifiers: naive_Tcells (raises the rate), tumor_cells (raises the rate)
   rate = TumorMicroenvr * eff_tcells_production(An, Kn, naive_Tcells, tumor_cells, n, Ae, eff_Tcells)
4. eff_Tcells_degradation: eff_Tcells => (nothing)
   modifier: tumor_cells (raises the rate)
   rate = TumorMicroenvr * eff_tcells_degradation(De, eff_Tcells, gamma_E, tumor_cells)
5. Tumor_growth: (nothing) => tumor_cells
   rate = TumorMicroenvr * Tumor_growth_equation(Rc, tumor_cells, Cmax)
6. Tumor_killing: tumor_cells => (nothing)
   modifier: eff_Tcells
   rate = TumorMicroenvr * Tumor_killing_equation(Dc, tumor_cells, gamma_C, eff_Tcells)
   GO:0001906

Functions
- Constant_flux__irreversible(v) = v
- naive_tcells_degradation(Dn, Tn, Kn, C, n) = Dn * Tn + Kn * Tn * C / (C + n)
- eff_tcells_production(An, Kn, Tn, C, n, Ae, Te) = An * Kn * Tn * C / (C + n) + Ae * Te * C / (C + n)
- eff_tcells_degradation(De, Te, gammaE, C) = De * Te + gammaE * C * Te
- Tumor_growth_equation(Rc, C, Cmax) = Rc * C * ln(Cmax / C)
- Tumor_killing_equation(Dc, C, gammaC, Te) = Dc * C - gammaC * C * Te

Parameters
Sn = 0.37 mmol/(l*d); n = 720 mmol/l; Kn = 0.062 1/d; De = 0.3 1/d; gamma_E = 0.057 l/(mmol*d); An = 0.14 dimensionless; Ae = 0.98 1/d; Dn = 0.23 1/d; Rc = 0.0057 1/d; Cmax = 230000 mmol/l; Dc = 0.024 1/d; gamma_C = 0.0034 l/(mmol*d)

This is Moore_2004_Mathematical model for CML and T cell interaction (BioModels BIOMD0000000733).

Organism: Homo sapiens
Publication: PMID 15038986
Annotated as: GO:0002424, NCIT:C15262, NCIT:C153548, GO:0002419

Its a mathematical model depicting CML (chronic myelogenous leukemia) interaction with T cells and impact of T cell activations on CML progression over time.